Pathway figure: Simplified pathway of ethylene biosynthesis in plants showing auto-inhibition (inhibiting its own production) and auto-induction of ethylene (inducing its own production)
Paper: Role of internal atmosphere on fruit ripening and storability—a review. Vijay Paul, et al. J Food Sci Technol. 2014 Jul;51(7):1223-1250. PMC4062679, F3
Automatic matches of the figure's words to Homo sapiens gene names (unchecked): KLK15, ACACA, ACACB

Caption: Simplified pathway of ethylene biosynthesis in plants showing auto-inhibition (inhibiting its own production) and auto-induction of ethylene (inducing its own production). These two systems are referred as system 1 and system 2 of ethylene production respectively. In system 1, ethylene inhibits its own production by inhibiting () ACS (ACC-synthase) expression/activity. It may be noted that the ACO (ACC-oxidase) activity is enhanced during system 1 but due to the absence of any enhancement in the activity of ACS there is no auto-induction. In system 2, ethylene induces more of its own production by stimulating () the expression/activity of both of the enzymes (ACS and ACO) simultaneously and this thereby enhances the overall ethylene production (). 2, 4- norbornadiene and 1-MCP (1-methylcyclopropene) [action inhibitors of ethylene] and response mutants of ethylene block () the action/response of the ethylene and thereby inhibit the system 2 of ethylene production (Source: Adapted and modified from Srivastava )
